Candidate Homo sapiens genes, from OCR of the figure and alias matching: C1GALT1, GTS, PTEN, TSC2, TSC1, EIF4E, RPS6

Caption: A) Representation of membrane protein O-glycosylation with emphasis on the STn expression by cancer cells. This is a highly regulated process of critical importance for protein stability and function. Briefly, newly synthesized proteins are O-glycosylated in the Golgi apparatus by the ppGalNAcTs-mediated addition of GalNAc moiety to Ser/Thr residues. This originates the Tn antigen (GalNAc-O-Ser/Thr-protein backbone), which is the simplest O-glycan. In normal cells these chains are extended through the sequential addition of other sugars first by CGALT-1 and then other enzymes. This culminates in highly complex, heterogeneous and elongated glycans often terminated by ABO or Lewis blood group related antigens (left drawing). In cancer cells the Tn antigen is immediately sialylated by ST6GalNAc.I, originating the STn antigen (Neu5Ac-GalNAc-O-Ser/Thr-protein backbone), thereby inhibiting further chain elongation (right drawing). The expression of STn at the cell surface influences cell-cell adhesion and cancer cell recognition, favouring motility, invasion and immune escape. B) Schematic representation of the PI3K/Akt/mTOR pathway, which is ubiquitously activated in bladder tumours. This is a highly conserved pathway regulated mainly by a wide variety of extracellular signals, including mitogenic growth factors, hormones, nutrients, cellular energy levels, and stress conditions. These signals activate tyrosine receptor kinases that recruit PI3K, which catalyses the conversion of membrane-bound PIP2 to PIP3. Then Akt and PDK-1 are activated through binding to PIP3. PTEN preferentially dephosphorylates PIP3, inhibiting signalling progression. Full Akt activation requires double phosphorylation by PDK-1 itself and PDK-2 (not shown). Akt phosphorylates mTOR directly or may also inactivate TSC1/TSC2 complex, inhibiting mTOR inactivation. mTORC1 triggers cell growth and proliferation by phosphorylating eukaryotic translation regulators, among these p70S6 kinase (p70S6K or S6K1) that, in turn, phosphorylates the ribosomal protein S6 (pS6), and the eukaryotic translation initiation factor 4E–binding protein 1 (4E-BP1). For the protein mTOR to activate its signalling cascade, it must form the rapamycin-sensitive ternary complex mTORC1. Key PI3K/Akt/mTOR-pathway proteins pAkt, pmTOR and pS6 explored in this studied are highlighted by orange circles.
Paper: Abnormal Protein Glycosylation and Activated PI3K/Akt/mTOR Pathway: Role in Bladder Cancer Prognosis and Targeted Therapeutics. Céu Costa, et al. PLoS One. 2015;10(11):e0141253. PMC4646664, Fig 1
Pathway figure: Abnormal Protein Glycosylation and Activated PI3K/Akt/mTOR Pathway: Role in Bladder Cancer Prognosis and Targeted Therapeutics
